Possible Homo sapiens genes, matched automatically to the figure's text: SNHG14, MINK1, MAP4K4, TNIK

Caption: MINK1 and JNK signaling pathway interaction. MAP4K4—mitogen-activated protein kinase kinase kinase kinase 4; MINK1—Misshapen-like kinase 1; TNIK—Traf2- and Nck-interacting kinase; DLK—dual leucine zipper kinase; JNK—c-Jun N-terminal kinase; c-JUN—c-Jun proto-oncogene; and SNHG14—small nucleolar RNA host gene 14
Paper: Clinical Potential of Misshapen/NIKs-Related Kinase (MINK) 1—A Many-Sided Element of Cell Physiology and Pathology. Anna Kot, et al. Curr Issues Mol Biol. 2024 Dec;46(12). PMC11727420, F4
Pathway figure: MINK1 and JNK signaling pathway interaction
